CDS2: pathway-derived functional interactions
Reactome functional interaction network. Organism: Homo sapiens.

- CDS2 is acted on by [expression control] HNF4A.